Resveratrol (part 3 of 38)
Homo sapiens, Comparative Toxicogenomics Database, MeSH D000077185

- Resveratrol inhibits the reaction [Tetrachlorodibenzodioxin results in increased activity of AHR protein] (PMID 15142886, 20846786, 23419638)
- Resveratrol inhibits the reaction [Tetrachlorodibenzodioxin results in increased activity of and results in increased localization of AHR protein] (PMID 9865727)
- Resveratrol promotes the reaction [6-formylindolo(3,2-b)carbazole results in increased localization of AHR protein] (PMID 21756928)
- Resveratrol promotes the reaction [AHR protein binds to PTGS2 promoter] (PMID 19056653)
- [Resveratrol results in decreased activity of AHR protein] inhibits the reaction [Sunitinib results in increased expression of CYP1A1 mRNA] (PMID 23288144)
- BAK1 protein promotes the reaction [Resveratrol results in increased secretion of AIFM1 protein] (PMID 22245142)
- PD 150606 inhibits the reaction [Resveratrol affects the localization of AIFM1 protein] (PMID 20484155)
- [Plant Extracts co-treated with Resveratrol] results in increased expression of AIFM1 mRNA (PMID 23557933)
- Resveratrol inhibits the reaction [GBA1 protein mutant form results in increased expression of AIFM1 protein] (PMID 26027833)
- Resveratrol inhibits the reaction [tert-Butylhydroperoxide results in increased expression of AIFM1 protein] (PMID 25522270)
- [Plant Extracts co-treated with Resveratrol] results in decreased expression of AIRE mRNA (PMID 23557933)
- [Plant Extracts co-treated with Resveratrol] results in decreased expression of AJAP1 mRNA (PMID 23557933)
- [Plant Extracts co-treated with Resveratrol] results in increased expression of AK2 mRNA (PMID 23557933)
- [Plant Extracts co-treated with Resveratrol] results in increased expression of AK9 mRNA (PMID 23557933)
- [Plant Extracts co-treated with Resveratrol] results in increased expression of AKAP10 mRNA (PMID 23557933)
- [Plant Extracts co-treated with Resveratrol] results in increased expression of AKAP11 mRNA (PMID 23557933)
- [Plant Extracts co-treated with Resveratrol] results in increased expression of AKAP8 mRNA (PMID 23557933)
- [Plant Extracts co-treated with Resveratrol] results in increased expression of AKAP9 mRNA (PMID 23557933)
- [Plant Extracts co-treated with Resveratrol] results in decreased expression of AKNA mRNA (PMID 23557933)
- [Plant Extracts co-treated with Resveratrol] results in decreased expression of AKR7A2P1 mRNA (PMID 23557933)
- 2-(4-morpholinyl)-8-phenyl-4H-1-benzopyran-4-one inhibits the reaction [Resveratrol inhibits the reaction [Glucose results in decreased phosphorylation of AKT1 protein]] (PMID 27049278)
- 2-(4-morpholinyl)-8-phenyl-4H-1-benzopyran-4-one inhibits the reaction [Resveratrol inhibits the reaction [Hydrogen Peroxide results in decreased phosphorylation of AKT1 protein]] (PMID 27049278)
- 2-(4-morpholinyl)-8-phenyl-4H-1-benzopyran-4-one inhibits the reaction [Resveratrol results in increased phosphorylation of AKT1 protein] (PMID 27049278)
- CBX7 protein inhibits the reaction [Resveratrol results in decreased phosphorylation of AKT1 protein] (PMID 32621571)
- MIR21 mRNA inhibits the reaction [Resveratrol results in decreased phosphorylation of AKT1 protein] (PMID 24535223)
- MRK 003 affects the reaction [Resveratrol results in decreased phosphorylation of AKT1 protein] (PMID 21743969)
- NQO2 protein inhibits the reaction [Resveratrol results in decreased expression of AKT1 protein] (PMID 24968355)
- PTEN protein affects the reaction [Resveratrol results in decreased phosphorylation of AKT1 protein] (PMID 26530632)
- [Resveratrol binds to NQO2 protein] inhibits the reaction [NQO2 protein binds to AKT1 protein] (PMID 24968355)
- Resveratrol inhibits the reaction [AKT1 protein binds to NQO2 protein] (PMID 24968355)
- Resveratrol inhibits the reaction [AKT1 protein results in increased phosphorylation of FOXO1 protein] (PMID 16343977)
- Resveratrol inhibits the reaction [EGF protein results in increased phosphorylation of and results in increased activity of AKT1 protein] (PMID 16343977)
- Resveratrol inhibits the reaction [Glucose results in decreased phosphorylation of AKT1 protein] (PMID 27049278)
- Resveratrol inhibits the reaction [Hydrogen Peroxide results in decreased phosphorylation of AKT1 protein] (PMID 27049278)
- Resveratrol inhibits the reaction [IGF1 protein results in increased phosphorylation of AKT1 protein] (PMID 17513867)
- Resveratrol inhibits the reaction [INS protein results in increased phosphorylation of AKT1 protein] (PMID 16626303, 17550345)
- Resveratrol inhibits the reaction [Lipopolysaccharides results in increased phosphorylation of AKT1 protein] (PMID 26497626)
- Resveratrol inhibits the reaction [lysophosphatidic acid results in increased phosphorylation of AKT1 protein] (PMID 17550345)
- Resveratrol inhibits the reaction [N-Formylmethionine Leucyl-Phenylalanine results in increased phosphorylation of AKT1 protein] (PMID 15925284)
- Resveratrol inhibits the reaction [Oxygen deficiency results in increased expression of AKT1 mRNA] (PMID 23452621)
- Resveratrol inhibits the reaction [Oxygen deficiency results in increased phosphorylation of AKT1 protein] (PMID 20153296)
- Resveratrol inhibits the reaction [PDGFB protein results in increased phosphorylation of and results in increased activity of AKT1 protein] (PMID 16343977)
- Resveratrol inhibits the reaction [PIK3CA protein results in increased phosphorylation of AKT1 protein] (PMID 17550345)
- Resveratrol inhibits the reaction [Pyruvaldehyde results in decreased phosphorylation of AKT1 protein] (PMID 22917016)
- Resveratrol inhibits the reaction [Sirolimus results in increased phosphorylation of AKT1 protein] (PMID 24304514)
- Resveratrol results in decreased phosphorylation of and results in decreased activity of AKT1 protein (PMID 16626303, 17868649)
- [Plant Extracts co-treated with Resveratrol] results in decreased expression of AKT1S1 mRNA (PMID 23557933)
- [Doxorubicin co-treated with Resveratrol] affects the expression of AKT2 mRNA (PMID 26969377)
- Resveratrol inhibits the reaction [Oxygen deficiency results in increased expression of AKT2 protein] (PMID 23452621)
- Resveratrol inhibits the reaction [Oxygen deficiency results in increased expression of AKT2 protein modified form] (PMID 23452621)
- Resveratrol inhibits the reaction [Sirolimus results in increased phosphorylation of AKTS1 protein] (PMID 24304514)
- Resveratrol binds to and affects the folding of ALB protein (PMID 17597382)
- Resveratrol binds to and affects the folding of and results in increased stability of ALB protein (PMID 17054386)
- Resveratrol inhibits the reaction [ALB protein modified form results in increased activity of NFKB1 protein] (PMID 23936610)
- Resveratrol inhibits the reaction [ALB protein modified form results in increased activity of RELA protein] (PMID 23936610)
- Resveratrol inhibits the reaction [ALB protein modified form results in increased expression of IL1B protein] (PMID 23936610)
- Resveratrol inhibits the reaction [ALB protein modified form results in increased expression of TNF protein] (PMID 23936610)
- Resveratrol inhibits the reaction [ALB protein modified form results in increased phosphorylation of MAPK1 protein] (PMID 23936610)
- Resveratrol inhibits the reaction [ALB protein modified form results in increased phosphorylation of MAPK3 protein] (PMID 23936610)
- [Plant Extracts co-treated with Resveratrol] results in increased expression of ALCAM mRNA (PMID 23557933)
- [Plant Extracts co-treated with Resveratrol] results in increased expression of ALDH2 mRNA (PMID 23557933)
- Resveratrol promotes the reaction [Ethanol results in increased expression of ALDH2 mRNA] (PMID 22056336)
- [Plant Extracts co-treated with Resveratrol] results in decreased expression of ALDH3A1 mRNA (PMID 23557933)
- [Plant Extracts co-treated with Resveratrol] results in increased expression of ALDH3A2 mRNA (PMID 23557933)
- [Coumestrol co-treated with Resveratrol] results in decreased expression of ALDH3B2 mRNA (PMID 19167446)
- [Coumestrol co-treated with Resveratrol] results in decreased expression of ALDH4A1 mRNA (PMID 19167446)
- [Lipopolysaccharides co-treated with Resveratrol] results in increased expression of ALDH9A1 mRNA (PMID 26667767)
- [Plant Extracts co-treated with Resveratrol] results in increased expression of ALDH9A1 mRNA (PMID 23557933)
- [Plant Extracts co-treated with Resveratrol] results in decreased expression of ALDOB mRNA (PMID 23557933)
- [Plant Extracts co-treated with Resveratrol] results in increased expression of ALG2 mRNA (PMID 23557933)
- [Plant Extracts co-treated with Resveratrol] results in decreased expression of ALG3 mRNA (PMID 23557933)
- [Plant Extracts co-treated with Resveratrol] results in increased expression of ALG6 mRNA (PMID 23557933)
- [Plant Extracts co-treated with Resveratrol] results in increased expression of ALKBH1 mRNA (PMID 23557933)
- [Plant Extracts co-treated with Resveratrol] results in increased expression of ALKBH3 mRNA (PMID 23557933)
- Resveratrol inhibits the reaction [ALOX12 protein results in increased chemical synthesis of 12-Hydroxy-5,8,10,14-eicosatetraenoic Acid] (PMID 17027136)
- Resveratrol binds to and results in decreased activity of ALOX15 protein (PMID 10491155)
- [Plant Extracts co-treated with Resveratrol] results in decreased expression of ALOX15B mRNA (PMID 23557933)
- Resveratrol binds to and results in decreased activity of ALOX5 protein (PMID 10491155)
- Resveratrol inhibits the reaction [[Hydrogen Peroxide results in increased activity of ALOX5 protein] which results in increased chemical synthesis of Leukotriene B4] (PMID 10491155)
- [Plant Extracts co-treated with Resveratrol] results in increased expression of ALPK1 mRNA (PMID 23557933)
- [Plant Extracts co-treated with Resveratrol] results in decreased expression of ALPP mRNA (PMID 23557933)
- [Plant Extracts co-treated with Resveratrol] results in increased expression of ALS2 mRNA (PMID 23557933)
- [Coumestrol co-treated with Resveratrol] results in increased expression of AMD1 mRNA (PMID 19167446)
- [Coumestrol co-treated with Resveratrol] results in increased expression of AMFR mRNA (PMID 19167446)
- [Plant Extracts co-treated with Resveratrol] results in decreased expression of AMHR2 mRNA (PMID 23557933)
- [Plant Extracts co-treated with Resveratrol] results in decreased expression of AMIGO1 mRNA (PMID 23557933)
- [Plant Extracts co-treated with Resveratrol] results in increased expression of AMIGO2 mRNA (PMID 23557933)
- [Coumestrol co-treated with Resveratrol] results in increased expression of AMMECR1 mRNA (PMID 19167446)
- [Plant Extracts co-treated with Resveratrol] results in increased expression of AMMECR1L mRNA (PMID 23557933)
- [Plant Extracts co-treated with Resveratrol] results in increased expression of AMY2A mRNA (PMID 23557933)
- [Plant Extracts co-treated with Resveratrol] results in increased expression of AMY2B mRNA (PMID 23557933)
- [Plant Extracts co-treated with Resveratrol] results in increased expression of AMZ2P1 mRNA (PMID 23557933)
- [Plant Extracts co-treated with Resveratrol] results in increased expression of ANAPC1 mRNA (PMID 23557933)
- [Plant Extracts co-treated with Resveratrol] results in decreased expression of ANGPTL2 mRNA (PMID 23557933)
- [Plant Extracts co-treated with Resveratrol] results in decreased expression of ANGPTL6 mRNA (PMID 23557933)
- [Plant Extracts co-treated with Resveratrol] results in increased expression of ANKFY1 mRNA (PMID 23557933)
- [Plant Extracts co-treated with Resveratrol] results in increased expression of ANKMY2 mRNA (PMID 23557933)
- [Lipopolysaccharides co-treated with Resveratrol] results in decreased expression of ANKRD1 mRNA (PMID 26667767)
- [Plant Extracts co-treated with Resveratrol] results in increased expression of ANKRD10 mRNA (PMID 23557933)
- [Plant Extracts co-treated with Resveratrol] results in decreased expression of ANKRD11 mRNA (PMID 23557933)
- [Plant Extracts co-treated with Resveratrol] results in increased expression of ANKRD13C mRNA (PMID 23557933)
- [Coumestrol co-treated with Resveratrol] results in increased expression of ANKRD18A mRNA (PMID 19167446)
- [Plant Extracts co-treated with Resveratrol] results in increased expression of ANKRD20A8P mRNA (PMID 23557933)
- [Plant Extracts co-treated with Resveratrol] results in increased expression of ANKRD26 mRNA (PMID 23557933)
- [Plant Extracts co-treated with Resveratrol] results in decreased expression of ANKRD33 mRNA (PMID 23557933)
- [Plant Extracts co-treated with Resveratrol] results in increased expression of ANKRD33 mRNA (PMID 23557933)
- [Plant Extracts co-treated with Resveratrol] results in decreased expression of ANKRD34C mRNA (PMID 23557933)
- [Plant Extracts co-treated with Resveratrol] results in increased expression of ANKRD36B mRNA (PMID 23557933)
- [Plant Extracts co-treated with Resveratrol] results in decreased expression of ANKRD36BP1 mRNA (PMID 23557933)
- [Plant Extracts co-treated with Resveratrol] results in increased expression of ANKRD36BP1 mRNA (PMID 23557933)
- [Plant Extracts co-treated with Resveratrol] results in increased expression of ANKRD44 mRNA (PMID 23557933)
- [Plant Extracts co-treated with Resveratrol] results in increased expression of ANKRD46 mRNA (PMID 23557933)
- [Plant Extracts co-treated with Resveratrol] results in increased expression of ANKRD50 mRNA (PMID 23557933)
- [Plant Extracts co-treated with Resveratrol] results in decreased expression of ANKRD53 mRNA (PMID 23557933)
- [Plant Extracts co-treated with Resveratrol] results in decreased expression of ANKRD60 mRNA (PMID 23557933)
- [Plant Extracts co-treated with Resveratrol] results in decreased expression of ANKS4B mRNA (PMID 23557933)
- [Coumestrol co-treated with Resveratrol] results in increased expression of ANLN mRNA (PMID 19167446)
- [Plant Extracts co-treated with Resveratrol] results in decreased expression of ANO4 mRNA (PMID 23557933)
- [Plant Extracts co-treated with Resveratrol] results in decreased expression of ANO7 mRNA (PMID 23557933)
- [Plant Extracts co-treated with Resveratrol] results in increased expression of ANP32A mRNA (PMID 23557933)
- [Coumestrol co-treated with Resveratrol] results in increased expression of ANP32E mRNA (PMID 19167446)
- [Plant Extracts co-treated with Resveratrol] results in increased expression of ANP32E mRNA (PMID 23557933)
- [Lipopolysaccharides co-treated with Resveratrol] results in decreased expression of ANXA4 mRNA (PMID 26667767)
- [Plant Extracts co-treated with Resveratrol] results in increased expression of ANXA4 mRNA (PMID 23557933)
- [Plant Extracts co-treated with Resveratrol] results in increased expression of ANXA6 mRNA (PMID 23557933)
- [Plant Extracts co-treated with Resveratrol] results in increased expression of AOAH mRNA (PMID 23557933)
- [Plant Extracts co-treated with Resveratrol] results in decreased expression of AOPEP mRNA (PMID 23557933)
- [Plant Extracts co-treated with Resveratrol] results in increased expression of AP1G1 mRNA (PMID 23557933)
- [Plant Extracts co-treated with Resveratrol] results in increased expression of AP4B1 mRNA (PMID 23557933)
- [Plant Extracts co-treated with Resveratrol] results in increased expression of AP4E1 mRNA (PMID 23557933)
- [Plant Extracts co-treated with Resveratrol] results in increased expression of AP4S1 mRNA (PMID 23557933)
- [Plant Extracts co-treated with Resveratrol] results in decreased expression of APBA1 mRNA (PMID 23557933)
- [Plant Extracts co-treated with Resveratrol] results in increased expression of APC mRNA (PMID 23557933)
- [Plant Extracts co-treated with Resveratrol] results in decreased expression of APC2 mRNA (PMID 23557933)
- [Plant Extracts co-treated with Resveratrol] results in decreased expression of APCDD1L mRNA (PMID 23557933)
- [Plant Extracts co-treated with Resveratrol] results in increased expression of API5 mRNA (PMID 23557933)
- [Plant Extracts co-treated with Resveratrol] results in decreased expression of APLN mRNA (PMID 23557933)
- [Plant Extracts co-treated with Resveratrol] results in increased expression of APLP2 mRNA (PMID 23557933)
- Resveratrol inhibits the reaction [1,2-linoleoylphosphatidylcholine results in increased secretion of APOA1 protein] (PMID 19717637)
- Resveratrol inhibits the reaction [APOA1 protein results in increased export of Cholesterol] (PMID 23041272)
- [Plant Extracts co-treated with Resveratrol] results in decreased expression of APOA2 mRNA (PMID 23557933)
- [Coumestrol co-treated with Resveratrol] results in increased expression of APOBEC3B mRNA (PMID 19167446)
- [Plant Extracts co-treated with Resveratrol] results in decreased expression of APOBEC3F mRNA (PMID 23557933)
- [Plant Extracts co-treated with Resveratrol] results in decreased expression of APOC4 mRNA (PMID 23557933)
- [Plant Extracts co-treated with Resveratrol] results in increased expression of APOL1 mRNA (PMID 23557933)
- [Plant Extracts co-treated with Resveratrol] results in increased expression of APOL2 mRNA (PMID 23557933)
- [Plant Extracts co-treated with Resveratrol] results in increased expression of APOL3 mRNA (PMID 23557933)
- [Plant Extracts co-treated with Resveratrol] results in decreased expression of APOL5 mRNA (PMID 23557933)
- [Plant Extracts co-treated with Resveratrol] results in increased expression of APOO mRNA (PMID 23557933)
- dorsomorphin inhibits the reaction [Resveratrol results in decreased expression of APP protein modified form] (PMID 20080969)
- lactacystin inhibits the reaction [Resveratrol results in decreased secretion of APP protein] (PMID 16162502)
- [Plant Extracts co-treated with Resveratrol] results in increased expression of APP mRNA (PMID 23557933)
- PSMB5 protein affects the reaction [Resveratrol results in decreased secretion of APP protein] (PMID 16162502)
- Resveratrol binds to [APP protein binds to APP protein] (PMID 17597573)
- Resveratrol inhibits the reaction [APP protein results in increased abundance of Superoxides] (PMID 16212921)
- Resveratrol results in decreased secretion of and results in increased degradation of APP protein (PMID 16162502)
- [Resveratrol results in increased phosphorylation of PRKAA1 protein] which results in decreased expression of APP protein modified form (PMID 20080969)
- YU101 inhibits the reaction [Resveratrol results in decreased secretion of APP protein] (PMID 16162502)
- [Plant Extracts co-treated with Resveratrol] results in increased expression of APPBP2 mRNA (PMID 23557933)
- [Plant Extracts co-treated with Resveratrol] results in increased expression of APTX mRNA (PMID 23557933)
- [Plant Extracts co-treated with Resveratrol] results in decreased expression of AQP11 mRNA (PMID 23557933)
- [Plant Extracts co-treated with Resveratrol] results in decreased expression of AQP12A mRNA (PMID 23557933)
- [Plant Extracts co-treated with Resveratrol] results in decreased expression of AQP2 mRNA (PMID 23557933)
- Resveratrol inhibits the reaction [Tetrachlorodibenzodioxin results in increased expression of AQP3 mRNA] (PMID 26454884)
- [Plant Extracts co-treated with Resveratrol] results in decreased expression of AQP6 mRNA (PMID 23557933)
- [Plant Extracts co-treated with Resveratrol] results in decreased expression of AQP7 mRNA (PMID 23557933)
- [Plant Extracts co-treated with Resveratrol] results in decreased expression of AQP8 mRNA (PMID 23557933)
- [Plant Extracts co-treated with Resveratrol] results in increased expression of AQR mRNA (PMID 23557933)
- AR protein affects the reaction [[Resveratrol binds to EGFR protein] which results in decreased phosphorylation of EGFR protein] (PMID 20729295)
- Resveratrol inhibits the reaction [Dihydrotestosterone results in increased activity of AR protein] (PMID 20729295)
- Resveratrol inhibits the reaction [HIF1A protein results in increased activity of AR protein] (PMID 25297617)
- Resveratrol inhibits the reaction [Oxygen deficiency promotes the reaction [Dihydrotestosterone results in increased activity of AR protein]] (PMID 25297617)
- Resveratrol inhibits the reaction [Oxygen deficiency results in increased activity of AR protein] (PMID 25297617)
- Resveratrol promotes the reaction [bicalutamide results in decreased activity of AR protein] (PMID 20729295)
- [Resveratrol results in decreased activity of AR protein] which results in increased expression of PTEN mRNA (PMID 20729295)
- ARAF protein affects the reaction [Resveratrol results in increased expression of and results in increased activity of EGR1 protein] (PMID 25645941)
- [Plant Extracts co-treated with Resveratrol] results in decreased expression of ARC mRNA (PMID 23557933)
- [Lipopolysaccharides co-treated with Resveratrol] results in decreased expression of AREG mRNA (PMID 26667767)
- [Plant Extracts co-treated with Resveratrol] results in increased expression of ARFGAP2 mRNA (PMID 23557933)
- [Plant Extracts co-treated with Resveratrol] results in increased expression of ARFGEF2 mRNA (PMID 23557933)
- [Coumestrol co-treated with Resveratrol] results in decreased expression of ARFGEF3 mRNA (PMID 19167446)
- Resveratrol inhibits the reaction [Oxygen deficiency results in increased expression of ARG2 mRNA] (PMID 24951775)
- Resveratrol inhibits the reaction [Oxygen deficiency results in increased expression of ARG2 protein] (PMID 24951775)
- [Plant Extracts co-treated with Resveratrol] results in increased expression of ARHGAP25 mRNA (PMID 23557933)
- [Plant Extracts co-treated with Resveratrol] results in decreased expression of ARHGAP27 mRNA (PMID 23557933)
- [Plant Extracts co-treated with Resveratrol] results in decreased expression of ARHGAP33 mRNA (PMID 23557933)
- [Plant Extracts co-treated with Resveratrol] results in decreased expression of ARHGDIG mRNA (PMID 23557933)
- [Plant Extracts co-treated with Resveratrol] results in decreased expression of ARHGEF16 mRNA (PMID 23557933)
- [Plant Extracts co-treated with Resveratrol] results in decreased expression of ARHGEF25 mRNA (PMID 23557933)
- [Plant Extracts co-treated with Resveratrol] results in increased expression of ARHGEF3 mRNA (PMID 23557933)
- [Plant Extracts co-treated with Resveratrol] results in decreased expression of ARHGEF39 mRNA (PMID 23557933)
- [Plant Extracts co-treated with Resveratrol] results in decreased expression of ARID1A mRNA (PMID 23557933)
- [Plant Extracts co-treated with Resveratrol] results in decreased expression of ARID3B mRNA (PMID 23557933)
- [Plant Extracts co-treated with Resveratrol] results in increased expression of ARID4A mRNA (PMID 23557933)
- [Plant Extracts co-treated with Resveratrol] results in increased expression of ARIH2 mRNA (PMID 23557933)
- [Plant Extracts co-treated with Resveratrol] results in increased expression of ARL14EP mRNA (PMID 23557933)
- [Coumestrol co-treated with Resveratrol] results in increased expression of ARL3 mRNA (PMID 19167446)
- [Plant Extracts co-treated with Resveratrol] results in increased expression of ARMC1 mRNA (PMID 23557933)
- [Plant Extracts co-treated with Resveratrol] results in increased expression of ARMC10 mRNA (PMID 23557933)
- [Plant Extracts co-treated with Resveratrol] results in decreased expression of ARMC5 mRNA (PMID 23557933)
- [Plant Extracts co-treated with Resveratrol] results in decreased expression of ARMC7 mRNA (PMID 23557933)
- [Plant Extracts co-treated with Resveratrol] results in increased expression of ARMCX3 mRNA (PMID 23557933)
- [Plant Extracts co-treated with Resveratrol] results in increased expression of ARMH3 mRNA (PMID 23557933)
- Resveratrol inhibits the reaction [Tetrachlorodibenzodioxin promotes the reaction [ARNT protein binds to CYP1A1 enhancer]] (PMID 19376845, 20846786)
- Resveratrol inhibits the reaction [Tetrachlorodibenzodioxin promotes the reaction [ARNT protein binds to CYP1A1 promoter]] (PMID 20846786)
- Resveratrol inhibits the reaction [Tetrachlorodibenzodioxin promotes the reaction [ARNT protein binds to CYP1B1 enhancer]] (PMID 19376845, 20846786)
- Resveratrol inhibits the reaction [Tetrachlorodibenzodioxin promotes the reaction [ARNT protein binds to CYP1B1 promoter]] (PMID 20846786)
- [Plant Extracts co-treated with Resveratrol] results in increased expression of ARPC1B mRNA (PMID 23557933)
- [Plant Extracts co-treated with Resveratrol] results in increased expression of ARPC4 mRNA (PMID 23557933)
- [Plant Extracts co-treated with Resveratrol] results in increased expression of ARPP19 mRNA (PMID 23557933)
- ARRB2 protein affects the reaction [Resveratrol results in decreased expression of GSK3B protein modified form] (PMID 20457218)
- ARRB2 protein affects the susceptibility to Resveratrol (PMID 20457218)
- [Plant Extracts co-treated with Resveratrol] results in decreased expression of ARRB2 mRNA (PMID 23557933)
- [Plant Extracts co-treated with Resveratrol] results in increased expression of ARSB mRNA (PMID 23557933)
- [Plant Extracts co-treated with Resveratrol] results in decreased expression of ARSI mRNA (PMID 23557933)
- [Plant Extracts co-treated with Resveratrol] results in decreased expression of ARTN mRNA (PMID 23557933)
- [Plant Extracts co-treated with Resveratrol] results in decreased expression of ARX mRNA (PMID 23557933)
- [Coumestrol co-treated with Resveratrol] results in decreased expression of ASAP1 mRNA (PMID 19167446)
- [Plant Extracts co-treated with Resveratrol] results in increased expression of ASB1 mRNA (PMID 23557933)
- [Plant Extracts co-treated with Resveratrol] results in increased expression of ASB13 mRNA (PMID 23557933)
- [Plant Extracts co-treated with Resveratrol] results in decreased expression of ASB15 mRNA (PMID 23557933)
- [Plant Extracts co-treated with Resveratrol] results in decreased expression of ASB18 mRNA (PMID 23557933)
- [Plant Extracts co-treated with Resveratrol] results in increased expression of ASB3 mRNA (PMID 23557933)
- [Plant Extracts co-treated with Resveratrol] results in decreased expression of ASB4 mRNA (PMID 23557933)
- [Plant Extracts co-treated with Resveratrol] results in increased expression of ASB7 mRNA (PMID 23557933)
- [Plant Extracts co-treated with Resveratrol] results in increased expression of ASCC3 mRNA (PMID 23557933)
- [Plant Extracts co-treated with Resveratrol] results in decreased expression of ASCL5 mRNA (PMID 23557933)
- [Coumestrol co-treated with Resveratrol] results in increased expression of ASF1B mRNA (PMID 19167446)
- [Plant Extracts co-treated with Resveratrol] results in decreased expression of ASIC1 mRNA (PMID 23557933)
- [Plant Extracts co-treated with Resveratrol] results in decreased expression of ASPDH mRNA (PMID 23557933)
- [Plant Extracts co-treated with Resveratrol] results in decreased expression of ASPG mRNA (PMID 23557933)
- [Plant Extracts co-treated with Resveratrol] results in increased expression of ASPH mRNA (PMID 23557933)
- [Plant Extracts co-treated with Resveratrol] results in decreased expression of ASPHD1 mRNA (PMID 23557933)
- [Coumestrol co-treated with Resveratrol] results in increased expression of ASPM mRNA (PMID 19167446)
- [Plant Extracts co-treated with Resveratrol] results in increased expression of ASRGL1 mRNA (PMID 23557933)
- [Plant Extracts co-treated with Resveratrol] results in increased expression of ASTE1 mRNA (PMID 23557933)
- [Plant Extracts co-treated with Resveratrol] results in decreased expression of ASTL mRNA (PMID 23557933)
- [Plant Extracts co-treated with Resveratrol] results in decreased expression of ASTN2 mRNA (PMID 23557933)
- [Plant Extracts co-treated with Resveratrol] results in increased expression of ATAD1 mRNA (PMID 23557933)
- [Coumestrol co-treated with Resveratrol] results in increased expression of ATAD2 mRNA (PMID 19167446)
- [Plant Extracts co-treated with Resveratrol] results in increased expression of ATAD2 mRNA (PMID 23557933)
- [Plant Extracts co-treated with Resveratrol] results in increased expression of ATAD5 mRNA (PMID 23557933)
- [Plant Extracts co-treated with Resveratrol] results in decreased expression of ATCAY mRNA (PMID 23557933)
- Resveratrol inhibits the reaction [Oxygen deficiency results in increased expression of ATF1 mRNA] (PMID 23452621)
- ATF3 protein affects the reaction [Resveratrol results in increased expression of KL mRNA] (PMID 24911970)
- ATF3 protein affects the susceptibility to Resveratrol (PMID 24911970)
- ATF3 protein promotes the reaction [Resveratrol results in increased activity of CASP3 protein] (PMID 21205742)
- ATF3 protein promotes the reaction [Resveratrol results in increased activity of CASP7 protein] (PMID 21205742)
- Resveratrol promotes the reaction [[EGR1 protein binds to ATF3 promoter] which results in increased expression of ATF3 mRNA] (PMID 21205742, 21205742)
- Resveratrol promotes the reaction [[[EGR1 protein binds to KLF4 protein] which binds to ATF3 promoter] which results in increased expression of ATF3 mRNA] (PMID 21205742, 21205742)
- Resveratrol promotes the reaction [[KLF4 protein binds to ATF3 promoter] which results in increased expression of ATF3 mRNA] (PMID 21205742, 21205742)
- Resveratrol inhibits the reaction [Ethanol results in increased expression of ATF4 protein] (PMID 24224909)
- [Plant Extracts co-treated with Resveratrol] results in decreased expression of ATF5 mRNA (PMID 23557933)
- Resveratrol inhibits the reaction [Arsenic Trioxide results in increased expression of ATF6 protein] (PMID 25107562)
- [Plant Extracts co-treated with Resveratrol] results in decreased expression of ATF7 mRNA (PMID 23557933)
- [Plant Extracts co-treated with Resveratrol] results in increased expression of ATG12 mRNA (PMID 23557933)
- [Plant Extracts co-treated with Resveratrol] results in increased expression of ATG2B mRNA (PMID 23557933)
- ATG5 protein affects the reaction [Resveratrol affects the metabolism of MAP1LC3B protein] (PMID 23680031)
- ATG5 protein affects the reaction [Resveratrol inhibits the reaction [TNF protein results in increased expression of ICAM1 protein]] (PMID 24145604)
- ATG5 protein affects the reaction [Resveratrol inhibits the reaction [TNF protein results in increased expression of MMP9 protein]] (PMID 24145604)
